Ortholog: antitoxin MazE3
KEGG ortholog K26983
Symbol: mazE3

## Genes in model organisms
* Mycobacterium tuberculosis H37Rv: mazE3
